AH 23848
organism not stated, Comparative Toxicogenomics Database, MeSH C046926

AH 23848 results in decreased activity of protein:
- PTGER4 (PMID 20678559)

Interactions in context:
- AH 23848 binds to and results in decreased activity of PTGER4 protein (PMID 19407222)
